# biotin---CoA ligase
EC 6.2.1.11
Class: Ligases > Forming carbon-sulfur bonds > Acid-thiol ligases
Systematic name: biotin:CoA ligase (AMP-forming)
Also called: biotinyl-CoA synthetase; biotin CoA synthetase; biotinyl coenzyme A synthetase

## Reaction
  ATP + biotin + CoA = AMP + diphosphate + biotinyl-CoA

## Reactions in KEGG
  ATP + Biotin <=> Diphosphate + Biotinyl-5'-AMP (R01074)
  Biotinyl-5'-AMP + CoA <=> AMP + Biotinyl-CoA (R03762)
  ATP + Biotin + CoA <=> AMP + Diphosphate + Biotinyl-CoA (R01075)

## Substrates
  ATP; biotin; CoA

## Products
  AMP; diphosphate; biotinyl-CoA

## Pathways
  Biotin metabolism (map00780)
  Metabolic pathways (map01100)

## History
  EC 6.2.1.11 created 1972

## References
  CHRISTNER JE et al. ENZYMATIC ACTIVATION OF BIOTIN. BIOTINYL ADENYLATE FORMATION. J Biol Chem 239:3997-4005 (1964) PMID:14257635
